Automatic matches of the figure's words to Homo sapiens gene names (unchecked): RNF5, TRIM29, MUL1, USP20, USP44, CYLD, IRF3, CGAS, TBK1, USP13, TRIM56, TRIM32, TRIM41, RNF185, USP29
Automatic matches of the figure's words to Mus musculus gene names (unchecked): Rnf5, Trim29, Mul1, Usp20, Usp44, Cyld, Cgas, Irf7, Tbk1, Usp13, Trim56, Trim32, Trim41, Rnf185, Usp29

Caption: Herpesviruses escape tactics in cGAS-STING mediated signaling cascades. cGAS recognizes DNA in the cytosol and then catalyzes the formation of cGAMP. Subsequently, cGAMP binds to and activates STING. STING translocates from the ER to the Golgi, where it interacts with and phosphorylates TBK1 and IKK. IRF3/7 and NF-κB are activated by TBK1 and IKK, respectively, leading to the production of type I IFN and pro-inflammatory cytokines. The words in red color indicate herpesviruses proteins. The gray boxes represent cellular DUBs. Solid lines represent cGAS-STING mediated signaling pathway. The dashed lines indicate effects of cellular E3 ubiquitin ligases (or DUBs) on molecules in cGAS-STING mediated signaling pathway.
Paper: Modulation of Ubiquitin Signaling in Innate Immune Response by Herpesviruses. Sandrine-M. Soh, et al. Int J Mol Sci. 2022 Jan;23(1):492. PMC8745310, F2
Pathway figure: Ubiquitin Signaling in Innate Immune Response by Herpesviruses
